titanium dioxide
Cricetulus griseus, Comparative Toxicogenomics Database, MeSH C009495

Effects on cell and tissue processes:
- titanium dioxide results in decreased cell population proliferation, in Lung, Fibroblasts, Cell Line (PMID 24594277)
- titanium dioxide affects cellular response to DNA damage stimulus, in Lung, Fibroblasts, Cell Line (PMID 24594277)
- titanium dioxide affects mitochondrion organization, in Fibroblasts, Cell Line (PMID 28400324)
- titanium dioxide affects nuclear membrane organization, in Fibroblasts, Cell Line (PMID 28400324)
